A drug group

This drug group is Emetine.
KEGG drug group DG01011

## Members
C09421  Emetine
D03985  Emetine hydrochloride (USP)

## Comment
ATC code: P01AX02
